MIR16-2: innate immunity interactions
Curated in InnateDB. Organism: Homo sapiens.

- Complex of 3 interactors (translational regulation; MIR16-1 rna, MIR16-2 rna, NCOR2 rna). dna directed dna polymerase assay, small cell lung cancer cell line, PMID 22292036